Rpl23 (MGI:MGI:1929455)
Organism: Mus musculus
Type: Gene Ontology causal activity model

Annotated activities:
- Rpl23 acts causally upstream of or within translation [PMID 11124519]
- Rpl23 has structural constituent of ribosome [PMID 11124519]
Other statements:
- Rpl23 (located in cytosolic ribosome) [PMID 11124519]
- Rpl23 (located in nucleolus) [PMID 11809816]